Regulon: IscR2 regulon
Organism: Acetobacter pasteurianus IFO 3283-01
Source: RegPrecise 3
Regulator type: Transcription factor
Regulation mode: activator (repressor)
Size: 8 genes in 1 operons
Method: comparative genomics reconstruction; positions are relative to the first gene's start codon
Biological process: Iron-sulfur cluster biogenesis
Effector: Iron-sulfur cluster redox state
Regulator family: Rrf2
Regulator locus tag: APA01_16630
Regulog: IscR2 - Rhodospirillales

Regulated operons:
- iscR2-sufB-sufC-sufD-sufS-sufE2-sufT-sufA. Site: AAACAGGACCGCTCAGGTCTTTAAT at -42 (score 6.2). Genes: iscR2 (APA01_16630): Iron-sulfur cluster regulator IscR; sufB (APA01_16620): Iron-sulfur cluster assembly protein SufB; sufC (APA01_16610): Iron-sulfur cluster assembly ATPase protein SufC; sufD (APA01_16600): Iron-sulfur (Fe-S) assembly protein SufD; sufS (APA01_16590): cysteine desulfurase SufS; sufE2 (APA01_16580): Putative iron-sulfur cluster assembly scaffold protein for SUF system, SufE2; sufT (APA01_16570): Iron sulfur cluster assembly protein SufT; sufA (APA01_16560): Iron binding protein SufA for iron-sulfur cluster assembly.
